Possible Homo sapiens genes, matched automatically to the figure's text: BRCA2, BRCA1, CHEK2, ATM, FANCE, PALB2, BAP1, RAD50, ARID1A, MTOR, MSH2, MLH1, MSH3, ARID1B, ARID2, SMARCA4, SMARCA2, CDK4, MSH6, PMS2, MLH3

Caption: Therapeutic targets for chromatin remodeling genomic alterations, mismatch repair deficiency, microsatellite instability, and germline DNA damage repair pathway mutations in WT-KRAS PDAC. The figure summarizes three molecular vulnerability categories in KRAS–WT PDAC: chromatin remodeling alterations with two therapeutic targets: ARID1A and SMARCA4; mismatch repair deficiency phenotype prone to effective PD-1 blockade; and germline DDR-mutated tumors exhibiting synthetic lethality with PARP inhibition and sensitivity to platinum-based chemotherapy or ATR inhibition. Abbreviations: dMMR—mismatch repair deficient; MSI—microsatellite instability; DDR—DNA damage repair; PARP—poly ADP ribose polymerase; ATR—ataxia telangiectasia and Rad3-related; SWI/SNF—switch/sucrose non-fermentable complex; EZH2—enhancer of zeste homolog 2; ICI—immune checkpoint inhibitor; PI3K—Phosphoinositide 3-Kinase; AKT—Protein Kinase B; mTOR—Mechanistic Target of Rapamycin; CT—chemotherapy; SMARCA4—SWI/SNF-Related, Matrix-Associated, Actin-Dependent Regulator of Chromatin, Subfamily A, Member 4; ARID1A/ARID1B—AT-Rich Interaction Domain 1A/1B; PROTAC—Proteolysis-Targeting Chimera; CDK4/6—cyclin-dependent kinase 4/6; AURKA—Aurora Kinase A; HRD—homologous recombination deficiency; PD-1 and PD-L1—programmed death-1 and -ligand 1; BRCA1/2—Breast Cancer Type 1/2 Susceptibility Protein; ATM—ataxia telangiectasia mutated; BAP1—BRCA1-Associated Protein 1; RAD50—RAD50 Double-Strand Break Repair Protein; FANCE—Fanconi Anemia Complementation Group E Protein; PALB2—partner and localizer of BRCA2; CHEK2—checkpoint kinase 2
Paper: KRAS-Wild Pancreatic Cancer—More Targets than Treatment Possibilities?. Kamila Krupa, et al. Cancers (Basel). 2025 Dec;17(23). PMC12691089, F2
Pathway figure: Therapeutic targets for chromatin remodeling genomic alterations, mismatch repair deficiency, microsatellite instability, and germline DNA damage repair pathway mutations in WT-KRAS PDAC
